Reaction: H2O + Benzyloxycarbonyl-Gly-Leu-Gly-Gly <-> Leu-Gly-Gly + Benzyloxycarbonyl-Gly (SABIO-RK)
MetaNetX Reaction: MNXR132388

Bacillus thermoproteolyticus: thermolysin (EC 3.4.24.27), npr (P00800). Source: Thermolysin: kinetic study with oligopeptides (PMID 4993757).
  - H2O + Benzyloxycarbonyl-Gly-Leu-Gly-Gly => Benzyloxycarbonyl-Gly + Leu-Gly-Gly; rate law Michaelis-Menten; pH 7, 40 °C; concentration(unknown compound) 0.0004 mg/ml, kcat/Km(Benzyloxycarbonyl-Gly-Leu-Gly-Gly) 5300 M^-1 s^-1, Km(Benzyloxycarbonyl-Gly-Leu-Gly-Gly) 0.0118 M, concentration(Benzyloxycarbonyl-Gly-Leu-Gly-Gly) 0 to 0.025 M, kcat 62.4 s^-1